MNXR170576: reaction in the MetaNetX namespace

Reaction: UDP + all-trans-4-hydroxy-4-O-(beta-D-glucuronide)-retinoate + H(+) = UDP-alpha-D-glucuronate + all-trans-4-hydroxyretinoate
Mass and charge balanced.
Compounds:
- UDP (MNXM1102128; chebi:58223), C9H11N2O12P2, charge -3, SMILES O=C1C=CN([C@@H]2O[C@H](COP(=O)([O-])OP(=O)([O-])[O-])[C@@H](O)[C@H]2O)C(=O)N1
- all-trans-4-hydroxy-4-O-(beta-D-glucuronide)-retinoate (MNXM151087; chebi:139182), C26H34O9, charge -2, SMILES CC1=C(/C=C/C(C)=C/C=C/C(C)=C/C(=O)[O-])C(C)(C)CCC1O[C@@H]1O[C@H](C(=O)[O-])[C@@H](O)[C@H](O)[C@H]1O
- H(+) (MNXM1; mnx:PROTON), H, charge 1, SMILES [H+]
- UDP-alpha-D-glucuronate (MNXM1104890; chebi:58052), C15H19N2O18P2, charge -3, SMILES O=C1C=CN([C@@H]2O[C@H](COP(=O)([O-])OP(=O)([O-])O[C@H]3O[C@H](C(=O)[O-])[C@@H](O)[C@H](O)[C@H]3O)[C@@H](O)[C@H]2O)C(=O)N1
- all-trans-4-hydroxyretinoate (MNXM1107685; chebi:134178), C20H27O3, charge -1, SMILES CC1=C(/C=C/C(C)=C/C=C/C(C)=C/C(=O)[O-])C(C)(C)CCC1O

The same reaction in each source database:
- Rhea 55776: all-trans-4-hydroxyretinoate + UDP-alpha-D-glucuronate = all-trans-4-hydroxy-4-O-(beta-D-glucuronide)-retinoate + UDP + H(+)
